MNXR197537: reaction in the MetaNetX namespace

Reaction: 2-oxopent-4-enoate (MNXM1364411) + Acceptor (MNXM8975) = a reduced two electron carrier (MNXM36) + 2-oxopenta-3,4-dienoic acid (MNXM9887)
Not balanced or not checked.
Compounds:
- 2-oxopent-4-enoate (MNXM1364411; chebi:11641), C5H5O3, charge -1, SMILES C=CCC(=O)C(=O)[O-]
- Acceptor (MNXM8975; keggC:C00028)
- a reduced two electron carrier (MNXM36; metacycM:Donor-H2), H4*, charge 0, SMILES [H][*]([H])([H])[H]
- 2-oxopenta-3,4-dienoic acid (MNXM9887; chebi:133363), C5H4O3, charge 0, SMILES C=C=CC(=O)C(=O)O
EC numbers: 1

The same reaction in each source database:
- MetaCyc RXN-9169: 2-oxopent-4-enoate + an oxidized electron carrier => 2-oxopenta-3,4-dienoate + a reduced two electron carrier
